Regulon: HcpR regulon
Species: Bacteroides uniformis ATCC 8492
Database: RegPrecise 3
Biological process: Nitrosative stress response
Effector: Nitric oxide
Regulator family: CRP
Regulator locus tag: BACUNI_04426
Regulog: HcpR - Bacteroidaceae
Regulator type: Transcription factor
Regulation mode: activator
Size: 2 genes in 2 operons
Method: comparative genomics reconstruction; positions are relative to the first gene's start codon

Regulated operons:
- hcpR. Site: CTGTCACGAATGTTACAT at -44 (score 5.6). Genes: hcpR (BACUNI_04426): Hcp transcriptional regulator HcpR, Crp family.
- hcp. Site: ATGTAACATTCGTGACAG at -145 (score 5.6). Genes: hcp (BACUNI_04425): Hydroxylamine reductase (EC 1.7.-.-).
